SERPINC1: pathway-derived functional interactions
Reactome functional interaction network. Organism: Homo sapiens.

- SERPINC1 acts on and is acted on by [activation, catalysis, same complex, shared input] FAM20C.
- SERPINC1 inhibits (-) [inhibition] F11, F13A1, F13B, F5, F8, GP1BA, GP1BB, GP5, GP9, VWF.
- SERPINC1 inhibits (-) and is acted on by [activation, inhibition] FGA, FGB, FGG.
- SERPINC1 is acted on by [activation] FAM20A.
- SERPINC1 is acted on by [expression control] CEBPA.
- SERPINC1 is functionally linked, without direction, to [same complex, same reaction, shared input] F2.
- SERPINC1 is functionally linked, without direction, to [same complex, shared input] GPC1.
- SERPINC1 is functionally linked, without direction, to [same reaction] SERPINE2.